2 reactions in ModelSEED biochemistry, ordered through shared intermediates.

1. ATP + TPP <=> ADP + Thiamin triphosphate
  ATP:thiamine-diphosphate phosphotransferase, rxn00437; EC 2.7.4.15, 2.7.6.2; dG'0 2.4 +/- 0.4 kcal/mol (eQuilibrator)
2. H2O + Thiamin triphosphate => Phosphate + TPP + H+
  Thiamin-triphosphate phosphohydrolase, rxn00439; EC 3.6.1.28; dG'0 -8.7 +/- 0.4 kcal/mol (eQuilibrator)

Name of this MetaCyc pathway: thiamine triphosphate metabolism
Classes: Thiamine Biosynthesis; Vitamin Biosynthesis; Cofactor, Prosthetic Group, Electron Carrier, and Vitamin Biosynthesis